MNXR113587: (-)-lariciresinol:NADP+ oxidoreductase

Reaction: H(+) + NADPH + (-)-pinoresinol = NADP(+) + (-)-lariciresinol
Mass and charge balanced.
EC numbers: 1.23.1.3 ((-)-pinoresinol reductase); 1.3.1.-

The same reaction in each source database:
- KEGG R10227 ((-)-lariciresinol:NADP+ oxidoreductase): (-)-Lariciresinol + NADP+ <=> (-)-Pinoresinol + NADPH + H+
- MetaCyc RXN-8683: (-)-lariciresinol + NADP+ <= (-)-pinoresinol + NADPH + H+
- Rhea 34427: (-)-lariciresinol + NADP(+) = (-)-pinoresinol + NADPH + H(+)
- ModelSEED rxn25068 (RXN-8683.c; (-)-lariciresinol:NADP+ oxidoreductase): NADPH + H+ + Pinoresinol = NADP + Lariciresinol
